Reaction: 20-hydroxy-leukotriene B4 (MNXM727151) + a reduced flavin (MNXM728238) + O2 (MNXM735438) = an oxidized flavin (MNXM729100) + 20-oxo-leukotriene B4 (MNXM734720) + 2 H2O (WATER)
Not balanced or not checked.
Compounds:
- 20-hydroxy-leukotriene B4 (MNXM727151; chebi:57460), C20H31O5, charge -1, SMILES O=C([O-])CCC[C@H](O)/C=C\C=C\C=C\[C@H](O)C/C=C\CCCCCO
- a reduced flavin (MNXM728238; chebi:62787), C12H11N4O2*, charge 0, SMILES [*]N1C2=CC(C)=C(C)C=C2NC2=C1NC(=O)NC2=O
- O2 (MNXM735438; chebi:15379), O2, charge 0, SMILES O=O
- an oxidized flavin (MNXM729100; chebi:60531), C12H8N4O2*, charge -1, SMILES [*]N1C2=CC(C)=C(C)C=C2N=C2C(=O)[N-]C(=O)N=C21
- 20-oxo-leukotriene B4 (MNXM734720; chebi:90720), C20H29O5, charge -1, SMILES O=CCCCC/C=C\C[C@@H](O)/C=C/C=C/C=C\[C@@H](O)CCCC(=O)[O-]
- H2O (WATER; mnx:WATER), H2O, charge 0, SMILES [H]O[H]

The same reaction in each source database:
- MetaCyc: 20-hydroxy-leukotriene B4 + dioxygen + a reduced [NADPH-hemoprotein reductase] => 20-oxo-leukotriene B4 + an oxidized [NADPH-hemoprotein reductase] + 2 H2O

Names: leukotriene-B4 20-monooxygenase
EC numbers: 1.14.14.94 (leukotriene-B4 20-monooxygenase)
Source identifiers: MetaCyc RXN-23438
MetaNetX MNXR200046
